MNXR203450: 2-oxoethane-1-sulfonamide synthase

Reaction: CO2 + 2-oxoethane-1-sulfonamide + H2O = 2 O2 + L-cysteine
Mass and charge balanced.
EC numbers: 1.13.11.95 (2-oxoethane-1-sulfonamide synthase)

The same reaction in each source database:
- Rhea 81871: L-cysteine + 2 O2 = 2-oxoethane-1-sulfonamide + CO2 + H2O
